Pathway figure: Multifaceted regulatory roles of Smurf1 in colorectal cancer
Paper: The role of neddylation in colorectal cancer and its therapeutic potential. Chen Mi, et al. Discov Oncol. 2026 Dec;17(NA). PMC12816487, F2
Possible Homo sapiens genes, matched automatically to the figure's text: SMURF1, RRP9, EGF, RHOA, PDK1, KRAS

Caption: The multifaceted regulatory roles of Smurf1 in colorectal cancer. Upon NEDD8 conjugation, Smurf1 is activated as a HECT-type E3 ligase that mediates the neddylation of multiple substrates, including PDK1 at Lys163 in the PI3K–PDK1–Akt pathway, RRP9 at Lys221 in ribosome biogenesis, and factors involved in RhoA-dependent cell migration, thereby coordinating proliferative and migratory signaling in colorectal cancer cells. Created with BioGDP.com [51]
